PI3K-AKT pathway and associated cellular activities
PI3K and Akt as molecular targets for cancer therapy: current clinical outcomes. Ipsita Pal, et al. Acta Pharmacol Sin. 2012 Dec;33(12):1441-1458. PMC4001841, Figure 1

Schematic representation of PI3K-AKT pathway and associated cellular activities. PDK2 is shown as mTORC2. Continuous lines represent direct AKT phosphorylation, leading to activation (arrow end) or inhibition (blunt end). PI3K kinase consists of p110 catalytic and p85 regulatory subunits. PI3K is activated by receptor tyrosine kinases. Once, activated PI3K converts phosphatidylinositol 3,4-bisphosphate (PIP2) to phosphatidylinositol 3,4,5-trisphosphate (PIP3). PIP3 helps to recruit PH domain binding protein like Akt to cell membrane and thus activates Akt. The recruitment of Akt to cell membrane leads to the conformational changes in Akt and helps PDK1 for phosphorylation at Thr308 residue. The complete activation of Akt requires phosphorylation of AKT at the hydrophobic C-terminal domain Ser473 residue. This phosphorylated AKT regulates apoptosis and various cellular activities by phosphorylating various downstream substrates.

Candidate Homo sapiens genes, from OCR of the figure and alias matching: SRC, PI3, PDK1, MDM2, GSK3B, BAD, CTNNB1, EIF4E
